mini-ykkC - Rhizobiales
Rhizobiales, RegPrecise 3

Biological process: Multidrug resistance
Regulator family: RF01068
Regulator type: RNA regulatory element
Genomes: Mesorhizobium loti MAFF303099 (1 genes); Rhizobium sp. NGR234 (1 genes); Xanthobacter autotrophicus Py2 (4 genes); Rhizobium leguminosarum bv. viciae 3841 (5 genes); Rhodopseudomonas palustris CGA009 (5 genes); Mesorhizobium sp. BNC1 (1 genes); Nitrobacter winogradskyi Nb-255 (1 genes); Rhizobium etli CFN 42 (5 genes); Azorhizobium caulinodans ORS 571 (4 genes)

Regulated gene orthologs, most conserved first:
- ykkc (Quaternary ammonium compound-resistance protein sugE): 7 of 9 genomes (mlr4864, NGR_c12200, RL2561, RPA2284, Meso_0982, Nwi_2028, RHE_CH02230)
- amt1 (Urea carboxylase-related aminomethyltransferase (EC 2.1.2.10)): 5 of 9 genomes (Xaut_1224, pRL90291, RPA1407, RHE_PE00120, AZC_4400)
- amt2 (Urea carboxylase-related aminomethyltransferase (EC 2.1.2.10)): 5 of 9 genomes (Xaut_1223, pRL90292, RPA1406, RHE_PE00119, AZC_4401)
- ucaA (Urea carboxylase (EC 6.3.4.6)): 5 of 9 genomes (Xaut_1222, pRL90293, RPA1405, RHE_PE00118, AZC_4402)
- ucaB (Allophanate hydrolase (EC 3.5.1.54) # truncated): 5 of 9 genomes (Xaut_1221, pRL90294, RPA1404, RHE_PE00117, AZC_4403)
